Organism: Polaromonas naphthalenivorans (strain CJ2)

Sub-pathway: 5-amino-1-(5-phospho-D-ribosyl)imidazole-4-carboxamide from 5-amino-1-(5-phospho-D-ribosyl)imidazole-4-carboxylate
Step 1 of 2: Phosphoribosylaminoimidazole-succinocarboxamide synthase, gene purC (Pnap_3868), UniProt A1VU36, EC 6.3.2.6
  5-amino-1-(5-phospho-D-ribosyl)imidazole-4-carboxylate + L-aspartate + ATP = (2S)-2-[5-amino-1-(5-phospho-beta-D-ribosyl)imidazole-4-carboxamido]succinate + ADP + phosphate + 2 H(+) [RHEA:22628]
  Evidence for the pathway: by sequence model

Sub-pathway: N(2)-formyl-N(1)-(5-phospho-D-ribosyl)glycinamide from N(1)-(5-phospho-D-ribosyl)glycinamide (formate route)
Step 1 of 1: Formate-dependent phosphoribosylglycinamide formyltransferase, gene purT (Pnap_3571), UniProt A1VT89, EC 6.3.1.21
  N(1)-(5-phospho-beta-D-ribosyl)glycinamide + formate + ATP => N(2)-formyl-N(1)-(5-phospho-beta-D-ribosyl)glycinamide + ADP + phosphate + H(+) [RHEA:24829]
  Function: Involved in the de novo purine biosynthesis. Catalyzes the transfer of formate to 5-phospho-ribosyl-glycinamide (GAR), producing 5-phospho-ribosyl-N-formylglycinamide (FGAR). Formate is provided by PurU via hydrolysis of 10-formyl-tetrahydrofolate.
  Evidence for the pathway: by sequence model

Pathway: IMP biosynthesis via de novo pathway (purine metabolism) in Polaromonas naphthalenivorans (strain CJ2).
